Relations of Homo sapiens USP14 in Comparative Toxicogenomics Database, through Pathway Commons
Pathway Commons computed the links between genes from records about chemicals. Many just mean that two genes share a chemical or a treatment in the cited papers.

USP14 is affected by 2-methylcholine [PMID 21179406]; 3,3',5,5'-tetrabromobisphenol A [PMID 31675489]; 5-fluorouracil [PMID 16803524]; Bisphenol B [PMID 34186270]; CGP 52608 [PMID 28238834]; all-trans-retinoic acid [PMID 33167477]; aristolochic acid A [PMID 33212167]; benzatropine [PMID 34122009]; butanal [PMID 26079696]; butane-2,3-dione [PMID 34031698]; cadmium dichloride [PMID 18261755]; chenodeoxycholic acid [PMID 32152650]; cisplatin [PMID 16803524]; cobalt dichloride [PMID 19320972, 19376846, 24386269]; copper(II) sulfate [PMID 19549813]; cyclosporin A [PMID 20106945, 32152650]; deoxycholic acid [PMID 32152650]; doxorubicin [PMID 29803840]; formaldehyde [PMID 23649840]; glycochenodeoxycholic acid [PMID 32152650]; glycocholic acid [PMID 32152650]; glycodeoxycholic acid [PMID 32152650]; ivermectin [PMID 32959892]; phenethyl isothiocyanate; quercetin [PMID 35688186].
USP14 is affected by sarin [PMID 19522546]; tebufenpyrad [PMID 33512557]; valproic acid [PMID 19101580, 23179753, 25979313].
USP14 is in a complex with RORA.